propanal:NAD+ oxidoreductase (CoA-propanoylating)
KEGG reaction R09097

Equation:
Propanal + NAD+ + CoA <=> Propanoyl-CoA + NADH + H+

Compounds:
  NAD+ (C00003, C21H28N7O14P2)
  NADH (C00004, C21H29N7O14P2)
  CoA (C00010, C21H36N7O16P3S)
  H+ (C00080, H)
  Propanoyl-CoA (C00100, C24H40N7O17P3S)
  Propanal (C00479, C3H6O)

Substrate-product pairs:
  NAD+ / NADH (RC00001)
  CoA / Propanoyl-CoA (RC00004)
  Propanoyl-CoA / Propanal (RC00184)

Pathways:
  Xylene degradation (map00622)
  Propanoate metabolism (map00640)
  Steroid degradation (map00984)
  Metabolic pathways (map01100)
  Microbial metabolism in diverse environments (map01120)
  Degradation of aromatic compounds (map01220)

Modules:
  Catechol meta-cleavage, catechol => acetyl-CoA / 4-methylcatechol => propanoyl-CoA (M00569)

Enzymes:
  propanal dehydrogenase (CoA-propanoylating) (EC 1.2.1.87)

Orthologs:
  propionaldehyde dehydrogenase (pduP, K13922)
  acetaldehyde/propanal dehydrogenase (bphJ, xylQ, K18366)

Cross-references:
  RHEA: 36030
